Peptidoglycan recycling in Microcystis aeruginosa (strain NIES-843 / IAM M-2473)

Class: Cell wall biogenesis

Member: Anhydro-N-acetylmuramic acid kinase, gene anmK (MAE_42630), UniProt B0JSC7, EC 2.7.1.170
  1,6-anhydro-N-acetyl-beta-muramate + ATP + H2O = N-acetyl-D-muramate 6-phosphate + ADP + H(+) [RHEA:24952]
  Function: Catalyzes the specific phosphorylation of 1,6-anhydro-N-acetylmuramic acid (anhMurNAc) with the simultaneous cleavage of the 1,6-anhydro ring, generating MurNAc-6-P. Is required for the utilization of anhMurNAc either imported from the medium or derived from its own cell wall murein, and thus plays a role in cell wall recycling.
  Evidence for the pathway: by sequence model
